unm_to253 (ZFIN:ZDB-GENE-070117-178)
Organism: Danio rerio
Type: Gene Ontology causal activity model

Annotated activities:
- ZDB-GENE-070117-178 acts causally upstream of or within developmental pigmentation [mutant phenotype: PMID 9007256]